LAS seventeen-binding protein 1/2
KEGG ortholog K20522
Symbol: LSB1_2

Functional classification
  KEGG Orthology (KO) > Brite Hierarchies > Protein families: genetic information processing > Membrane trafficking
  Membrane trafficking > Others > Actin-binding proteins > Nucleation-promoting factors (NPFs)

Genes in model organisms
  Saccharomyces cerevisiae (budding yeast): LSB1, PIN3
  Schizosaccharomyces pombe (fission yeast): lsb1

References
  Rieger KJ et al. Chemotyping of yeast mutants using robotics. PMID:10407277
  Chernova TA et al. Prion induction by the short-lived, stress-induced protein Lsb2 is regulated by ubiquitination and association with the actin cytoskeleton. Mol Cell 43:242-52 (2011) PMID:21777813
